SUZ12/EZH2/YY1
Type: complex
Organism: Homo sapiens
Identifier: SIGNOR-C102
Members: YY1, SUZ12/EZH2

Targets:
1. SUZ12/EZH2/YY1 (complex) represses the expression of PAX7 by transcriptional regulation. PMID 20887952